TRMT112 (tRNA methyltransferase 11-2 homolog (S. cerevisiae))
Signalling relations curated in SPIKE. Organism: Homo sapiens.

Interacts with: EPB41 (IP) [PMID 17353931]; TRAF6 (IP) [PMID 17353931]; UPF1 (Y2H) [PMID 15231747]; PRKAB1 (IP) [PMID 17353931]; HEMK2 [PMID 18539146]; HLA-B (IP) [PMID 17353931]; IKBKE (IP) [PMID 17353931]; RGS20 (IP) [PMID 17353931]